NIPA1 (Homo sapiens): relations recorded in Comparative Toxicogenomics Database
Pathway Commons computed the links between genes from records about chemicals. Many just mean that two genes share a chemical or a treatment in the cited papers.

NIPA1 has its expression controlled by NOG [PMID 27188386].
NIPA1 is affected by 2-methylcholine [PMID 21179406]; Aflatoxin B2 alpha [PMID 30157460]; Delta(9)-tetrahydrocannabinol [PMID 29691375]; Zinc deficiency [PMID 18593933]; aflatoxin B1 [PMID 30157460]; all-trans-retinoic acid [PMID 33167477]; atrazine [PMID 22378314]; bisphenol A [PMID 22576693, 34947998]; cyclosporin A [PMID 27989131]; diallyl trisulfide [PMID 34995734]; dorsomorphin [PMID 27188386]; doxorubicin [PMID 29803840]; leflunomide [PMID 28988120]; temozolomide [PMID 31758290]; trichostatin A [PMID 24935251, 26272509, 27188386]; urethane [PMID 28818685]; valproic acid [PMID 25979313].